Regulated entity: FUT3
Type: protein
Organism: Homo sapiens
Identifier: P21217
Protein name: 3-galactosyl-N-acetylglucosaminide 4-alpha-L-fucosyltransferase FUT3

Curated causal relations that act on it:
MYC (Myc proto-oncogene protein) increases the expression of FUT3 by transcriptional regulation (indirect).
  Evidence (PMID 22547830; Homo sapiens): We provide evidence that ST3GAL1/3/4 and FUT3 are transcriptionally up-regulated by c-Myc with probable involvement of Ser62 phosphorylation, and that FUT2 is transcriptionally down-regulated through the attenuation of CDX2.